Candidate Homo sapiens genes, from OCR of the figure and alias matching: MIR485, AIM2, LDLR, GSDMD, NLRP3, NLRP1

Caption: Pyroptosis, neuron damage, and neurological diseases. Pyroptosis is a potential target for the pathological mechanism and treatment of various neurological diseases, such as brain infection, hemorrhagic/ischemic injury, Huntington's disease, AD, or PD. SAE, H/R, TBI, OGD/R, isoflurane, Aβ, LPS, or HIV-gp120 stimulate NLRP3-mediated pyroptosis, resulting in increased caspase-1 activity in the brain and the release of a large number of pro-inflammatory cytokines, such as IL-1β and IL-18. I/R induces the release of dsDNA and activates AIM2 to induce neuronal pyroptosis. In addition, reduced LDLR, IncRNA-H19, ROS, and MDA lead to severe neuronal pyroptosis by activating the NLRP3/caspase-1/GSDMD signaling pathway. SAH, TREM-1-activated microglial pyroptosis induced by NLRP3 inflammasome, and the use of TREM-1 inhibitor LP17 significantly ameliorated this damage. MCAO, induced by lncRNA MEG3, promotes AIM2-induced pyroptosis by sponging miR-485. NLRP3 inhibitor MCC950, olaparib, fluoxetine, CY-09, IGF-1, hypothermia, baicalein, celastrol, salidroside, melatonin, rapamycin, and salvianolic acid significantly reduce neuronal injury by inhibiting pyroptosis. AC-YVAD-CMK inhibits caspase-1 activation. Atorvastatin and melatonin inhibit NLRP1 expression. Osteocalcin inhibits the activation of GSDMD, thereby inhibiting pyroptosis. SAE, sepsis-associated encephalopathy; H/R, hypoxia/reoxygenation; TBI, traumatic brain injury; OGD/R, oxyglucose deprivation and reoxygenation; Aβ, amyloid β; LPS, lipopolysaccharide; NLRP3, the nucleotide-binding oligomerization domain (NOD)-like receptor protein 3; (IL)-1β, interleukin; AD, Alzheimer's disease; PD, Parkinson's disease; I/R, ischemia-reperfusion; dsDNA, double-stranded DNA; AIM2, the absent in melanoma 2; LDLR, the low-density lipoprotein receptor; ROS, reactive oxygen species; MDA, malondialdehyde; GSDMD, gasdermin D; SAH, subarachnoid hemorrhage; TREM-1, trigger receptor expressed on myeloid cells 1; MCAO, middle cerebral artery occlusion; lncRNA MEG3, long non-coding RNA maternally expressed gene 3; IGF-1, insulin-like growth factor 1; ASC, the adapter protein apoptotic speck-like protein containing CARD.
Paper: NLRP3-Dependent Pyroptosis: A Candidate Therapeutic Target for Depression. Teng Wan, et al. Front Cell Neurosci. 2022;16:863426. PMC9204297, F2
Pathway figure: NLRP3-Dependent Pyroptosis: A Candidate Therapeutic Target for Depression
